ODF1 (outer dense fiber of sperm tails 1)
Signalling relations curated in SPIKE. Organism: Homo sapiens.

Interacts with: TRIP6 (IP) [PMID 16713569]; SPAG5 (IP) [PMID 16713569]